Pyridoxal 5'-phosphate salvage in Schizosaccharomyces pombe (strain 972 / ATCC 24843) (Fission yeast)

Class: Cofactor metabolism

Sub-pathway: pyridoxal 5'-phosphate from pyridoxamine 5'-phosphate
Step 1 of 1: Probable pyridoxamine 5'-phosphate oxidase, gene SPAC1093.02, UniProt Q9UTQ1, EC 1.4.3.5
  pyridoxamine 5'-phosphate + O2 + H2O = pyridoxal 5'-phosphate + H2O2 + NH4(+) [RHEA:15817]
  pyridoxine 5'-phosphate + O2 = pyridoxal 5'-phosphate + H2O2 [RHEA:15149]
  Cofactors: FMN

Sub-pathway: pyridoxal 5'-phosphate from pyridoxine 5'-phosphate
Step 1 of 1: Probable pyridoxamine 5'-phosphate oxidase, gene SPAC1093.02, UniProt Q9UTQ1, EC 1.4.3.5
  pyridoxamine 5'-phosphate + O2 + H2O = pyridoxal 5'-phosphate + H2O2 + NH4(+) [RHEA:15817]
  pyridoxine 5'-phosphate + O2 = pyridoxal 5'-phosphate + H2O2 [RHEA:15149]
  Cofactors: FMN
  Function: Catalyzes the oxidation of either pyridoxine 5'-phosphate (PNP) or pyridoxamine 5'-phosphate (PMP) into pyridoxal 5'-phosphate (PLP).
